Slc12a1 (solute carrier family 12 member 1)
Rattus norvegicus, PhosphoSitePlus regulatory sites

Protein type: Membrane protein, integral; Membrane protein, multi-pass; Transporter; Transporter, SLC family
UniProt: P55016

Modified sites with a known effect (4):
- T96 phosphorylation: TNTYYLQtFGHNTMD | domain AA_permease_N | function: activity, induced; molecular association, regulation; intracellular localization | protein binding: ANXA2 (disrupted) | note: Low chloride hypotonic stress enhances raft association of NKCC2 and AnxA2; observed in triple mutant T96/111/101A | PMID 16275913; 18550832; 24526686
- T101 phosphorylation: LQTFGHNtMDAVPKI | domain AA_permease_N | function: activity, induced; molecular association, regulation; intracellular localization | protein binding: ANXA2 (disrupted) | note: Low chloride hypotonic stress enhances raft association of NKCC2 and AnxA2; observed in triple mutant T96/111/101A | PMID 16275913; 18550832; 24526686
- T114 phosphorylation: KIEYYRNtGSVSGPK | domain AA_permease_N | function: activity, induced; molecular association, regulation | protein binding: ANXA2 (disrupted) | note: Low chloride hypotonic stress enhances raft association of NKCC2 and AnxA2; observed in triple mutant T96/111/101A | PMID 18550832; 24526686
- S126 phosphorylation: GPKVNRPsLQEIHEQ | domain AA_permease_N | function: activity, induced; molecular association, regulation | protein binding: ANXA2 (disrupted) | note: Low chloride hypotonic stress enhances raft association of NKCC2 and AnxA2 | PMID 24526686
